Ortholog: UDP-N-acetylglucosamine pyrophosphorylase
KEGG ortholog K11528
Symbol: glmU
EC: 2.7.7.23

Reactions catalysed:
UTP + N-Acetyl-alpha-D-glucosamine 1-phosphate <=> Diphosphate + UDP-N-acetyl-alpha-D-glucosamine (R00416)

Pathways:
Amino sugar and nucleotide sugar metabolism (map00520)
O-Antigen nucleotide sugar biosynthesis (map00541)
Metabolic pathways (map01100)
Biosynthesis of nucleotide sugars (map01250)

Modules:
UDP-GlcNAc biosynthesis, prokaryotes, Fru-6P => UDP-GlcNAc (M00909)
